EC 6.1.1.4: leucine-tRNA ligase (BRENDA) (part 1 of 14)
Reaction: ATP + L-leucine + tRNALeu = AMP + diphosphate + L-leucyl-tRNALeu
Class: Ligases > Forming carbon-oxygen bonds > Ligases forming aminoacyl-tRNA and related compounds
Synonyms: AaLeuRS, alphabeta-LeuRS, GlLeuRS, HcleuRS, hs mt LeuRS, LARS1, LARS2, Leucine translase, Leucine--tRNA ligase, Leucyl-transfer ribonucleate synthetase, Leucyl-transfer ribonucleic acid synthetase, Leucyl-transfer RNA synthetase, leucyl-tRNA ligase, Leucyl-tRNA synthetase, leucyl-tRNA synthetase 1, leucyl—tRNA synthetase, LeuRS, LeuRS1, LeuRS2, LeuRSTT, LRS, More, mtLeuRS, Synthetase, leucyl-transfer ribonucleate, ycLeuRS
BRENDA pathways: leucine metabolism
KEGG pathways: Aminoacyl-tRNA biosynthesis
MetaCyc pathways: tRNA charging

Protein:
- Mus musculus, Rattus norvegicus, Saccharomyces cerevisiae, Triticum aestivum, Neurospora crassa, Bacteria, Drosophila sp. (in: flies), eukaryota, Mammalia, Tritrichomonas augusta, Bacillus subtilis, Escherichia coli, Nicotiana rustica, Tetrahymena pyriformis, Euglena gracilis, Phaseolus vulgaris, Ovis aries, Geobacillus stearothermophilus, Saccharomyces douglasii, Thermus thermophilus, Aquifex aeolicus, Cricetulus griseus, Haloferax volcanii, Homo sapiens, Pyrococcus horikoshii, Methanothermobacter thermautotrophicus, Giardia intestinalis, Candida albicans, Trypanosoma brucei, Mycobacterium tuberculosis, Mycobacterium tuberculosis H37Rv, Mesomycoplasma mobile, Natrialba magadii, Natrialba magadii ATCC 43099, Mycoplasmopsis synoviae [Norcum 1989, Sivaram 1988, Wright 1981, Carias 1978, Airas 1986a, Kerjan 1994, Horner 1991, vander Horn 1992, Berg 1961, Chirikjian 1973, Nathan 1974, Chiu 1975, Lin 1975, Imbault 1981, Sarantoglou 1981, Colas 1982, Souciet 1982, Imbault 1982, Dietrich 1983, Cirakoglu 1985, Dombou 1986, Tzagoloff 1988, Herbert 1988, Yaremchuk 2000, Chen 2000]
- further papers [Tang 2002, Zhao 2003, Nathanson 2000, Xu 2002, Soma 1999, Du 2003, Lincecum 2003, Chen 1999, Yao 2003, Xu 2004a, Mursinna 2004, Zhai 2005, Lue 2005, Zhao 2005, Xu 2004b, Ling 2005, Sohm 2004, Fukunaga 2005, Tukalo 2005, Zheng 2004, Ling 2004, Olieric 2006, Lee 2004, Ma 2006, Zhai 2007]
- further papers [Lue 2007, Fukunaga 2007, Betha 2007, Viezeliene 2006, Hsu 2006, Karkhanis 2006, Praetorius-Ibba 2007, Nawaz 2007, Zhu 2007, Mascarenhas 2008, Shin 2008, Yao 2008a, Wang 2008, Zhou 2008, Hsu 2008, Staneviciene 2008, Yao 2008b, Park 2008, Zhou 2009a, Zhou 2009b, Tang 2009, Mascarenhas 2009, Boniecki 2009, Zhu 2009, Tan 2010]
- further papers [Seiradake 2009, Li 2010, Zhou 2010a, Zhou 2010b, Gudzera 2010, Hagiwara 2010, Ding 2011, Chen 2011, Fukunaga 2004a, Fukunaga 2004b, Duran 2012, Han 2012, Perli 2014a, Hu 2013, Yan 2013, Fang 2014, Li 2013, Choi 2017]
- B or ML30; Escherichia coli [Bergmann 1961]
- K12 strain AE52, a leucine-auxotrophic strain; Escherichia coli [Williamson 1993]
- MRE 600; Escherichia coli, Escherichia coli MRE 600 [Marutzky 1976]
- Torulopsis; Cyberlindnera jadinii, Cyberlindnera jadinii Torulopsis [Murasugi 1975]
- class I enzyme; Escherichia coli, Aquifex aeolicus [Li 1999, Chen 2001, Gouda 2002b]
- class I enzyme, 2 genes leuS and leuS'; Aquifex aeolicus [Gouda 2002a]
- gene LARS1; Homo sapiens [Montanari 2010]
- gene leuS; Escherichia coli [Vu 2007]
- high-MW enzyme complex; temperature-sensitive mutant tsH1; wild-type; Cricetulus griseus [Mirande 1985]
- respiratory deficient mutants. The phenotype is a consequence of a mutation in a nuclear gene coding for mitochondrial leucyl-tRNA synthetase; Saccharomyces cerevisiae [Tzagoloff 1988]
- temperature-sensitive mutant ts025C1; high-MW enzyme complex; wild-type; Cricetulus griseus [Hampel 1988]
- wild-type and temperature-sensitive and leucine-auxotroph mutant leu-5; Neurospora crassa [Kunugi 1986, Airas 1986b]
- CDC60 (P26637); Saccharomyces cerevisiae [Yao 2008a]
- LARS1 (A6QLR2) (Holstein dairy cows); Bos taurus [Wang 2014]
- LARS1 (Q9P2J5); Homo sapiens [Pang 2009, Yoon 2016, Kim 2016, Yan 2015, Gudzera 2016, Huang 2014]
- LARS2 (Q15031); Homo sapiens [Perli 2014b, Giordano 2015]
- LARS2 (Q15031) (class I enzyme); Homo sapiens [Bullard 2000]
- Lars2 (Q8VDC0); Mus musculus [Sato 2018]
- leuS (O58698); Pyrococcus horikoshii, Pyrococcus horikoshii ATCC 700860 / DSM 12428 / JCM 9974 / NBRC 100139 / OT-3 [Yan 2015]
- leuS (O66680), leuS' (O67646) (alpha- and beta-subunit); Aquifex aeolicus [Yan 2015]
- leuS (P07813); Escherichia coli [Liu 2006, Tan 2013, Yan 2015, Kumar 2015, Dulic 2018]
- leuS (P9WFV1); Mycobacterium tuberculosis, Mycobacterium tuberculosis ATCC 25618 / H37Rv [Gudzera 2016]
- leuS (Q6KHA5); Mesomycoplasma mobile, Mesomycoplasma mobile ATCC 43663 / 163K / NCTC 11711 [Yan 2015]
- leuS (Q72GM3); Thermus thermophilus [Hagiwara 2009]
- leuS (Q72GM3) (purified recombinant enzyme); Thermus thermophilus [Lincecum 2003]

References:
[Norcum 1989] Norcum, M.T. Isolation and electron microscopic characterization of the high molecular mass aminoacyl-tRNA synthetase complex from murine erythroleukemia cells (1989), J. Biol. Chem., 264, 15043-15051.
[Sivaram 1988] Sivaram, P.; Vellekamp, G.; Deutscher, M.P. A role for lipids in the functional and structural properties of the rat liver aminoacyl-tRNA synthetase complex (1988), J. Biol. Chem., 263, 18891-18896.
[Wright 1981] Wright, H.T.; Nurse, K.C.; Goldstein, D.J. Naldixic acid, oxolinic acid, and novobiocin inhibit yeast glycyl- and leucyl-transfer RNA synthetases (1981), Science, 213, 455-456.
[Carias 1978] Carias, J.R.; Mouricout, M.; Quintard, B.; Thomes, J.C.; Julien, R. Leucyl-tRNA and arginyl-tRNA synthetases of wheat germ. Inactivation and ribosome effects (1978), Eur. J. Biochem., 87, 583-590.
[Hampel 1988] Hampel, A.; Tritz, R. Leucine-tRNA ligase complexes (1988), Methods Enzymol., 166, 260-265.
[Airas 1986a] Airas, R.K.; Cramer, F. Pyrophosphate-caused inhibition of the aminoacylation of tRNA by the leucyl-tRNA synthetase from Neurospora crassa (1986), Eur. J. Biochem., 160, 291-296.
[Williamson 1993] Williamson, R.M. Membrane association of leucyl-tRNA synthetase during leucine starvation in Escherichia coli (1993), Biochem. Biophys. Res. Commun., 190, 794-800.
[Kerjan 1994] Kerjan, P.; Cerini, C.; Semeriva, M.; Mirande, M. The multienzyme complex containing nine aminoacyl-tRNA synthetases is ubiquitous from Drosophila to mammals (1994), Biochim. Biophys. Acta, 1199, 293-297.
[Horner 1991] Horner, J.; Champney, W.S.; Samuels, R. Characteristics of a leucine aminoacyl transfer RNA synthetase from Tritrichomonas augusta (1991), Int. J. Parasitol., 21, 275-277.
[vander Horn 1992] vander Horn, P.B.; Zahler, S.A. Cloning and nucleotide sequence of the leucyl-tRNA synthetase gene of Bacillus subtilis (1992), J. Bacteriol., 174, 3928-3935.
[Berg 1961] Berg, P.; Bergmann, F.H.; Ofengand, E.J.; Dieckmann, M. The enzymic synthesis of amino acyl derivatives of ribonucleic acid. The mechanism of leucyl-, valyl-, isoleucyl-, and methionyl ribonucleic acid formation (1961), J. Biol. Chem., 236, 1726-1734.
[Chirikjian 1973] Chirikjian, J.G.; Kanagalingam, K.; Lau, E.; Fresco, J.R. Purification and properties of leucyl-tRNA synthetase from bakers' yeast (1973), J. Biol. Chem., 248, 1074-1079.
[Nathan 1974] Nathan, I.; Richmond, A. Leucyl-transfer ribonucleic acid synthetase in scenescing tobacco leaves (1974), Biochem. J., 140, 169-173.
[Murasugi 1975] Murasugi, A.; Hayashi, H. Purification and properties of leucyl-tRNA synthetase from Candida utilis (1975), Eur. J. Biochem., 57, 169-175.
[Chiu 1975] Chiu, A.O.S.; Suyama, Y. The absence of structural relationship between mitochondrial and cytoplasmic leucyl-tRNA synthetases from Tetrahymena pyriformis (1975), Arch. Biochem. Biophys., 171, 43-54.
[Lin 1975] Lin, C.S.; Irwin, R.; Chirikjian, J.G. Kinetic studies of leucyl transfer RNA synthetase from bakers' yeast. Order of addition of substrates and release of products (1975), J. Biol. Chem., 250, 9299-9303.
[Marutzky 1976] Marutzky, R.; Flossdorf, J.; Kula, M.R. ATP-analogue as substrates for leucyl-TRNA synthetase from Escherichia coli MRE 600 (1976), Nucleic Acids Res., 3, 2067-2077.
[Imbault 1981] Imbault, P.; Colas, B.; Sarantoglou, V.; Boulanger, Y.; Weil, J.H. Chloroplast leucyl-tRNA synthetase from Euglena gracilis. Purification, kinetic analysis, and structural characterization (1981), Biochemistry, 20, 5855-5859.
[Sarantoglou 1981] Sarantoglou, V.; Imbault, P.; Weil, J.H. Purification of Euglena gracilis cytoplasmic leucyl tRNA synthetase (1981), Plant Sci. Lett., 22, 291-297.
[Colas 1982] Colas, B.; Imbault, P.; Sarantoglou, V.; Boulanger, Y.; Weil, J.H. Chloroplastic and cytoplasmic valyl- and leucyl-tRNA synthetases from Euglena gracilis. Comparative study of their structural properties (1982), Biochim. Biophys. Acta, 697, 71-77.
[Souciet 1982] Souciet, G.; Dietrich, A.; Colas, B.; Razafimahatratra, P.; Weil, J.H. Purification and properties of chloroplast leucyl-tRNA synthetase from a higher plant. Phaseolus vulgaris (1982), J. Biol. Chem., 257, 9598-9604.
[Imbault 1982] Imbault, P.; Sarantoglou, V.; Weil, J.H. Properties of purified chloroplastic and cytoplasmic valyl- and leucyl-tRNA synthetases from Euglena gracilis (1982), Phytochemistry, 21, 1189-1193.
[Dietrich 1983] Dietrich, A.; Souciet, G.; Colas, B.; Weil, J.H. Phaseolus vulgaris cytoplasmic leucyl-tRNA synthetase. Purification and comparison of its catalytic, structural, and immunological properties with those of the chloroplastic enzyme (1983), J. Biol. Chem., 258, 12386-12393.
[Mirande 1985] Mirande, M.; Le Corre, D.; Waller, J.P. A complex from cultured Chinese hamster ovary cells containing nine aminoacyl-tRNA synthetases. Thermolabile leucyl-tRNA synthetase from the tsH1 mutant cell line is an integral component of this complex (1985), Eur. J. Biochem., 147, 281-289.
[Cirakoglu 1985] Cirakoglu, B.; Waller, J.P. Leucyl-tRNA and lysyl-tRNA synthetases, derived from the high-Mr complex of sheep liver, are hydrophobic proteins (1985), Eur. J. Biochem., 151, 101-110.
[Kunugi 1986] Kunugi, S.; Uehara-Kunugi, Y.; v.d.Haar, F.; Schischkoff, J.; Freist, W.; Englisch, U.; Cramer, F. Biochemical comparison of the Neurospora crassa wild type and the temperature-sensitive and leucine-auxotroph mutant leu-5 (1986), Eur. J. Biochem., 158, 43-49.
[Airas 1986b] Airas, R.K.; Schischkoff, J.; Cramer, F. Biochemical comparison of the Neurospora crassa wild-type and the temperature-sensitive leucine-auxotroph mutant leu-5 (1986), Eur. J. Biochem., 158, 51-56.
[Dombou 1986] Dombou, M.; Nakajima, H.; Kitabatake, S.; Tomita, K.; Imahori, K. Kinetics of peptide synthesis by the leucyl-tRNA synthetase from Bacillus stearothermophilus (1986), Agric. Biol. Chem., 50, 2967-2972.
[Tzagoloff 1988] Tzagoloff, A.; Akai, A.; Kurkulos, M.; Repetto, B. Homology of yeast mitochondrial leucyl-tRNA synthetase and isoleucyl- and methionyl-tRNA synthetases of Escherichia coli (1988), J. Biol. Chem., 263, 850-856.
[Herbert 1988] Herbert, C.J.; Labouesse, M.; Dujardin, G.; Slonimski, P.P. The NAM2 proteins from S. cerevisiae and S. douglasii are mitochondrial leucyl-tRNA synthetases, and are involved in mRNA splicing (1988), EMBO J., 7, 473-483.
[Bergmann 1961] Bergmann, F.H.; Berg, P.; Dieckmann, M. The Enzymic synthesis of amino acyl derivatives of ribonucleic acid. II. The preparation of leucyl-, valyl-, isoleucyl-, and methionyl ribonucleic acid synthetases from Escherichia coli (1961), J. Biol. Chem., 236, 1735-1740.
[Yaremchuk 2000] Yaremchuk, A.; Cusack, S.; Gudzera, O.; Grotli, M.; Tukalo, M. Crystallization and preliminary crystallographic analysis of Thermus thermophilus leucyl-tRNA synthetase and its complexes with leucine and a non-hydrolysable leucyl-adenylate analogue (2000), Acta Crystallogr. Sect. D, 56, 667-669.
[Gouda 2002a] Gouda, M.; Yokogawa, T.; Nishikawa, K. The beta-subunit of Aquifex aeolicus leucyltRNA synthetase is responsible for cognate tRNA recognition (2002), Biochem. Biophys. Res. Commun., 297, 950-955.
[Li 1999] Li, T.; Guo, N.; Xia, X.; Wang, E.D.; Wang, Y.L. The peptide bond between E292-A293 of Escherichia coli leucyl-tRNA synthetase is essential for its activity (1999), Biochemistry, 38, 13063-13069.
[Chen 2000] Chen, J.F.; Guo, N.N.; Li, T.; Wang, E.D.; Wang, Y.L. CP1 domain in Escherichia coli leucyl-tRNA synthetase is crucial for its editing function (2000), Biochemistry, 39, 6726-6731.
[Chen 2001] Chen, J.F.; Li, T.; Wang, E.D.; Wang, Y.L. Effect of alanine-293 replacement on the activity, ATP binding, and editing of Escherichia coli leucyl-tRNA synthetase (2001), Biochemistry, 40, 1144-1149.
[Tang 2002] Tang, Y.; Tirrell, D.A. Attenuation of the editing activity of the Escherichia coli leucyl-tRNA synthetase allows incorporation of novel amino acids into proteins in vivo (2002), Biochemistry, 41, 10635-10645.
[Zhao 2003] Zhao, M.W.; Hao, R.; Chen, J.F.; Martin, F.; Eriani, G.; Wang, E.D. Enzymes assembled from Aquifex aeolicus and Escherichia coli leucyl-tRNA synthetases (2003), Biochemistry, 42, 7694-7700.
[Bullard 2000] Bullard, J.M.; Cai, Y.C.; Spremulli, L.L. Expression and characterization of the human mitochondrial leucyl-tRNA synthetase (2000), Biochim. Biophys. Acta, 1490, 245-258.
[Gouda 2002b] Gouda, M.; Yokogawa, T.; Asahara, H.; Nishikawa, K. Leucyl-tRNA synthetase from the extreme thermophile Aquifex aeolicus has a heterodimeric quaternary structure (2002), FEBS Lett., 518, 139-143.
[Nathanson 2000] Nathanson, L.; Deutscher, M.P. Active aminoacyl-tRNA synthetases are present in nuclei as a high molecular weight multienzyme complex (2000), J. Biol. Chem., 275, 31559-31562.
[Xu 2002] Xu, M.G.; Chen, J.F.; Martin, F.; Zhao, M.W.; Eriani, G.; Wang, E.D. Leucyl-tRNA synthetase consisting of two subunits from hyperthermophilic bacteria Aquifex aeolicus (2002), J. Biol. Chem., 277, 41590-41596.
[Soma 1999] Soma, A.; Uchiyama, K.; Sakamoto, T.; Maeda, M.; Himeno, H. Unique recognition style of tRNA(Leu) by Haloferax volcanii leucyl-tRNA synthetase (1999), J. Mol. Biol., 293, 1029-1038.
[Du 2003] Du, X.; Wang, E.D. E292 is important for the aminoacylation activity of Escherichia coli leucyl-tRNA synthetase (2003), J. Protein Chem., 22, 71-76.
[Lincecum 2003] Lincecum, T.L., Jr.; Tukalo, M.; Yaremchuk, A.; Mursinna, R.S.; Williams, A.M.; Sproat, B.S.; Van Den Eynde, W.; Link, A.; Van Calenbergh, S.; Grotli, M.; Martinis, S.A.; Cusack, S. Structural and mechanistic basis of pre- and posttransfer editing by leucyl-tRNA synthetase (2003), Mol. Cell, 11, 951-963.
[Chen 1999] Chen, J.; Li, Y.; Wang, E.; Wang, Y. High-level expression and single-step purification of leucyl-tRNA synthetase from Escherichia coli (1999), Protein Expr. Purif., 15, 115-120.
[Yao 2003] Yao, Y.N.; Wang, L.; Wu, X.F.; Wang, E.D. Human mitochondrial leucyl-tRNA synthetase with high activity produced from Escherichia coli (2003), Protein Expr. Purif., 30, 112-116.
[Xu 2004a] Xu, M.G.; Li, J.; Du, X.; Wang, E.D. Groups on the side chain of T252 in Escherichia coli leucyl-tRNA synthetase are important for discrimination of amino acids and cell viability (2004), Biochem. Biophys. Res. Commun., 318, 11-16.
[Liu 2006] Liu, Y.; Liao, J.; Zhu, B.; Wang, E.; Ding, J. Crystal structures of the editing domain of E. coli leucyl-tRNA synthetase and its complexes with methionine and isoleucine reveal a lock-and-key mechanism for amino acid discrimination (2006), Biochem. J., 394, 399-407.
[Mursinna 2004] Mursinna, R.S.; Lee, K.W.; Briggs, J.M.; Martinis, S.A. Molecular dissection of a critical specificity determinant within the amino acid editing domain of leucyl-tRNA synthetase (2004), Biochemistry, 43, 155-165.
[Zhai 2005] Zhai, Y.; Martinis, S.A. Two conserved threonines collaborate in the Escherichia coli leucyl-tRNA synthetase amino acid editing mechanism (2005), Biochemistry, 44, 15437-15443.
[Lue 2005] Lue, S.W.; Kelley, S.O. An aminoacyl-tRNA synthetase with a defunct editing site (2005), Biochemistry, 44, 3010-3016.
[Zhao 2005] Zhao, M.W.; Zhu, B.; Hao, R.; Xu, M.G.; Eriani, G.; Wang, E.D. Leucyl-tRNA synthetase from the ancestral bacterium Aquifex aeolicus contains relics of synthetase evolution (2005), EMBO J., 24, 1430-1439.
[Xu 2004b] Xu, M.G.; Zhao, M.W.; Wang, E.D. Leucyl-tRNA synthetase from the hyperthermophilic bacterium Aquifex aeolicus recognizes minihelices (2004), J. Biol. Chem., 279, 32151-32158.
[Ling 2005] Ling, C.; Yao, Y.N.; Zheng, Y.G.; Wei, H.; Wang, L.; Wu, X.F.; Wang, E.D. The C-terminal appended domain of human cytosolic leucyl-tRNA synthetase is indispensable in its interaction with arginyl-tRNA synthetase in the multi-tRNA synthetase complex (2005), J. Biol. Chem., 280, 34755-34763.
[Sohm 2004] Sohm, B.; Sissler, M.; Park, H.; King, M.P.; Florentz, C. Recognition of human mitochondrial tRNALeu(UUR) by its cognate leucyl-tRNA synthetase (2004), J. Mol. Biol., 339, 17-29.
[Fukunaga 2005] Fukunaga, R.; Yokoyama, S. Crystal structure of leucyl-tRNA synthetase from the archaeon Pyrococcus horikoshii reveals a novel editing domain orientation (2005), J. Mol. Biol., 346, 57-71.
[Tukalo 2005] Tukalo, M.; Yaremchuk, A.; Fukunaga, R.; Yokoyama, S.; Cusack, S. The crystal structure of leucyl-tRNA synthetase complexed with tRNALeu in the post-transfer-editing conformation (2005), Nat. Struct. Mol. Biol., 12, 923-930.
[Zheng 2004] Zheng, Y.G.; Wei, H.; Ling, C.; Martin, F.; Eriani, G.; Wang, E.D. Two distinct domains of the beta subunit of Aquifex aeolicus leucyl-tRNA synthetase are involved in tRNA binding as revealed by a three-hybrid selection (2004), Nucleic Acids Res., 32, 3294-3303.
[Ling 2004] Ling, C.; Zheng, Y.G.; Wang, E.D. High-level expression and single-step purification of leucyl-tRNA synthetase from Aquifex aeolicus (2004), Protein Expr. Purif., 36, 146-149.
[Olieric 2006] Olieric, N.; Bey, G.; Nierengarten, H.; Wang, E.D.; Moras, D.; Eriani, G.; Cavarelli, J. Expression, purification, and characterization of a new heterotetramer structure of leucyl-tRNA synthetase from Aquifex aeolicus in Escherichia coli (2006), Protein Expr. Purif., 47, 1-9.
[Lee 2004] Lee, K.W.; Briggs, J.M. Molecular modeling study of the editing active site of Escherichia coli leucyl-tRNA synthetase: two amino acid binding sites in the editing domain (2004), Proteins, 54, 693-704.
[Ma 2006] Ma, J.J.; Zhao, M.W.; Wang, E.D. Split leucine-specific domain of leucyl-tRNA synthetase from the hyperthermophilic bacterium Aquifex aeolicus (2006), Biochemistry, 45, 14809-14816.
[Zhai 2007] Zhai, Y.; Nawaz, M.H.; Lee, K.W.; Kirkbride, E.; Briggs, J.M.; Martinis, S.A. Modulation of substrate specificity within the amino acid editing site of leucyl-tRNA synthetase (2007), Biochemistry, 46, 3331-3337.
[Lue 2007] Lue, S.W.; Kelley, S.O. A single residue in leucyl-tRNA synthetase affecting amino acid specificity and tRNA aminoacylation (2007), Biochemistry, 46, 4466-4472.
[Fukunaga 2007] Fukunaga, R.; Yokoyama, S. The C-terminal domain of the archaeal leucyl-tRNA synthetase prevents misediting of isoleucyl-tRNA(Ile) (2007), Biochemistry, 46, 4985-4996.
[Vu 2007] Vu, M.T.; Martinis, S.A. A unique insert of leucyl-tRNA synthetase is required for aminoacylation and not amino acid editing (2007), Biochemistry, 46, 5170-5176.
[Betha 2007] Betha, A.K.; Williams, A.M.; Martinis, S.A. Isolated CP1 domain of Escherichia coli leucyl-tRNA synthetase is dependent on flanking hinge motifs for amino acid editing activity (2007), Biochemistry, 46, 6258-6267.
[Viezeliene 2006] Viezeliene, D.; Rodovicius, H.; Ivanov, L. Effect of aluminum ions on the activities of tRNALeu and leucyl-tRNA synthetase in mouse liver in vivo and in vitro (2006), Biologija (Vilnius), 4, 28-30.
[Hsu 2006] Hsu, J.L.; Rho, S.B.; Vannella, K.M.; Martinis, S.A. Functional divergence of a unique C-terminal domain of leucyl-tRNA synthetase to accommodate its splicing and aminoacylation roles (2006), J. Biol. Chem., 281, 23075-23082.
[Karkhanis 2006] Karkhanis, V.A.; Boniecki, M.T.; Poruri, K.; Martinis, S.A. A viable amino acid editing activity in the leucyl-tRNA synthetase CP1-splicing domain is not required in the yeast mitochondria (2006), J. Biol. Chem., 281, 33217-33225.
[Praetorius-Ibba 2007] Praetorius-Ibba, M.; Hausmann, C.D.; Paras, M.; Rogers, T.E.; Ibba, M. Functional association between three archaeal aminoacyl-tRNA synthetases (2007), J. Biol. Chem., 282, 3680-3687.
[Nawaz 2007] Nawaz, M.H.; Pang, Y.L.; Martinis, S.A. Molecular and functional dissection of a putative RNA-binding region in yeast mitochondrial leucyl-tRNA synthetase (2007), J. Mol. Biol., 367, 384-394.
[Zhu 2007] Zhu, B.; Zhao, M.W.; Eriani, G.; Wang, E.D. A present-day aminoacyl-tRNA synthetase with ancestral editing properties (2007), RNA, 13, 15-21.
[Mascarenhas 2008] Mascarenhas, A.P.; Martinis, S.A. Functional segregation of a predicted hinge site within the beta-strand linkers of Escherichia coli leucyl-tRNA synthetase (2008), Biochemistry, 47, 4808-4816.
[Shin 2008] Shin, S.H.; Kim, H.S.; Jung, S.H.; Xu, H.D.; Jeong, Y.B.; Chung, Y.J. Implication of leucyl-tRNA synthetase 1 (LARS1) over-expression in growth and migration of lung cancer cells detected by siRNA targeted knock-down analysis (2008), Exp. Mol. Med., 40, 229-236.
[Yao 2008a] Yao, P.; Zhou, X.L.; He, R.; Xue, M.Q.; Zheng, Y.G.; Wang, Y.F.; Wang, E.D. Unique residues crucial for optimal editing in yeast cytoplasmic Leucyl-tRNA synthetase are revealed by using a novel knockout yeast strain (2008), J. Biol. Chem., 283, 22591-22600.
[Wang 2008] Wang, X.; Fonseca, B.D.; Tang, H.; Liu, R.; Elia, A.; Clemens, M.J.; Bommer, U.A.; Proud, C.G. Re-evaluating the roles of proposed modulators of mammalian target of rapamycin complex 1 (mTORC1) signaling (2008), J. Biol. Chem., 283, 30482-30492.
[Zhou 2008] Zhou, X.L.; Zhu, B.; Wang, E.D. The CP2 domain of leucyl-tRNA synthetase is crucial for amino acid activation and post-transfer editing (2008), J. Biol. Chem., 283, 36608-36616.
[Hsu 2008] Hsu, J.L.; Martinis, S.A. A flexible peptide tether controls accessibility of a unique C-terminal RNA-binding domain in Leucyl-tRNA synthetases (2008), J. Mol. Biol., 376, 482-491.
[Staneviciene 2008] Staneviciene, I.; Sadauskiene, I.; Lesauskaite, V.; Ivanoviene, L.; Kasauskas, A.; Ivanov, L. Subacute effects of cadmium and zinc ions on protein synthesis and cell death in mouse liver (2008), Medicina (Kaunas), 44, 131-138.
[Yao 2008b] Yao, P.; Zhu, B.; Jaeger, S.; Eriani, G.; Wang, E.D. Recognition of tRNALeu by Aquifex aeolicus leucyl-tRNA synthetase during the aminoacylation and editing steps (2008), Nucleic Acids Res., 36, 2728-2738.
[Park 2008] Park, H.; Davidson, E.; King, M.P. Overexpressed mitochondrial leucyl-tRNA synthetase suppresses the A3243G mutation in the mitochondrial tRNA(Leu(UUR)) gene (2008), RNA, 14, 2407-2416.
[Zhou 2009a] Zhou, X.L.; Wang, E.D. Two tyrosine residues outside the editing active site in Giardia lamblia leucyl-tRNA synthetase are essential for the post-transfer editing (2009), Biochem. Biophys. Res. Commun., 386, 510-515.
[Zhou 2009b] Zhou, X.L.; Yao, P.; Ruan, L.L.; Zhu, B.; Luo, J.; Qu, L.H.; Wang, E.D. A unique insertion in the CP1 domain of Giardia lamblia leucyl-tRNA synthetase (2009), Biochemistry, 48, 1340-1347.
[Pang 2009] Pang, Y.L.; Martinis, S.A. A paradigm shift for the amino acid editing mechanism of human cytoplasmic leucyl-tRNA synthetase (2009), Biochemistry, 48, 8958-8964.
[Tang 2009] Tang, Y.; Wang, P.; Van Deventer, J.; Link, A.; Tirrell, D. Introduction of an aliphatic ketone into recombinant proteins in a bacterial strain that overexpresses an editing-impaired leucyl-tRNA synthetase (2009), ChemBioChem, 10, 2188-2190.
[Mascarenhas 2009] Mascarenhas, A.P.; Martinis, S.A. A glycine hinge for tRNA-dependent translocation of editing substrates to prevent errors by leucyl-tRNA synthetase (2009), FEBS Lett., 583, 3443-3447.
[Hagiwara 2009] Hagiwara, Y.; Nureki, O.; Tateno, M. Structural modelling of the complex of leucyl-tRNA synthetase and mis-aminoacylated tRNALeu (2009), FEBS Lett., 583, 825-830.
[Boniecki 2009] Boniecki, M.T.; Rho, S.B.; Tukalo, M.; Hsu, J.L.; Romero, E.P.; Martinis, S.A. Leucyl-tRNA synthetase-dependent and -independent activation of a group I intron (2009), J. Biol. Chem., 284, 26243-26250.
[Zhu 2009] Zhu, B.; Yao, P.; Tan, M.; Eriani, G.; Wang, E. tRNA-independent pretransfer editing by class I leucyl-tRNA synthetase (2009), J. Biol. Chem., 284, 3418-3424.
[Tan 2010] Tan, M.; Zhu, B.; Zhou, X.L.; He, R.; Chen, X.; Eriani, G.; Wang, E.D. tRNA-dependent pre-transfer editing by prokaryotic leucyl-tRNA synthetase (2010), J. Biol. Chem., 285, 3235-3244.
[Seiradake 2009] Seiradake, E.; Mao, W.; Hernandez, V.; Baker, S.J.; Plattner, J.J.; Alley, M.R.; Cusack, S. Crystal structures of the human and fungal cytosolic Leucyl-tRNA synthetase editing domains: A structural basis for the rational design of antifungal benzoxaboroles (2009), J. Mol. Biol., 390, 196-207.
[Li 2010] Li, R.; Guan, M.X. Human mitochondrial leucyl-tRNA synthetase corrects mitochondrial dysfunctions due to the tRNALeu(UUR) A3243G mutation, associated with mitochondrial encephalomyopathy, lactic acidosis, and stroke-like symptoms and diabetes (2010), Mol. Cell. Biol., 30, 2147-2154.
[Zhou 2010a] Zhou, X.L.; Wang, M.; Tan, M.; Huang, Q.; Eriani, G.; Wang, E.D. Functional characterization of leucine-specific domain 1 from eukaryal and archaeal leucyl-tRNA synthetases (2010), Biochem. J., 429, 505-513.
[Zhou 2010b] Zhou, X.L.; Tan, M.; Wang, M.; Chen, X.; Wang, E.D. Post-transfer editing by a eukaryotic leucyl-tRNA synthetase resistant to the broad-spectrum drug AN2690 (2010), Biochem. J., 430, 325-333.
[Montanari 2010] Montanari, A.; De Luca, C.; Frontali, L.; Francisci, S. Aminoacyl-tRNA synthetases are multivalent suppressors of defects due to human equivalent mutations in yeast mt tRNA genes (2010), Biochim. Biophys. Acta, 1803, 1050-1057.
[Gudzera 2010] Gudzera, O.; Yaremchuk, A.; Tukalo, M. Functional role of C-terminal domain of Thermus thermophilus leucyl-tRNA synthetase (2010), Biopolym. Cell, 26, 478-485.
[Hagiwara 2010] Hagiwara, Y.; Field, M.J.; Nureki, O.; Tateno, M. Editing mechanism of aminoacyl-tRNA synthetases operates by a hybrid ribozyme/protein catalyst (2010), J. Am. Chem. Soc., 132, 2751-2758.
[Ding 2011] Ding, D.; Meng, Q.; Gao, G.; Zhao, Y.; Wang, Q.; Nare, B.; Jacobs, R.; Rock, F.; Alley, M.R.; Plattner, J.J.; Chen, G.; Li, D.; Zhou, H. Design, synthesis, and structure-activity relationship of Trypanosoma brucei leucyl-tRNA synthetase inhibitors as antitrypanosomal agents (2011), J. Med. Chem., 54, 1276-1287.
[Chen 2011] Chen, X.; Ma, J.J.; Tan, M.; Yao, P.; Hu, Q.H.; Eriani, G.; Wang, E.D. Modular pathways for editing non-cognate amino acids by human cytoplasmic leucyl-tRNA synthetase (2011), Nucleic Acids Res., 39, 235-247.
[Fukunaga 2004a] Fukunaga, R.; Yokoyama, S. Crystallization and preliminary X-ray crystallographic study of leucyl-tRNA synthetase from the archaeon Pyrococcus horikoshii (2004), Acta Crystallogr. Sect. D, 60, 1916-1918.
[Fukunaga 2004b] Fukunaga, R.; Ishitani, R.; Nureki, O.; Yokoyama, S. Crystallization of leucyl-tRNA synthetase complexed with tRNALeu from the archaeon Pyrococcus horikoshii (2004), Acta Crystallogr. Sect. F, 61, 30-32.
[Tan 2013] Tan, M.; Zhu, B.; Liu, R.J.; Chen, X.; Zhou, X.L.; Wang, E.D. Interdomain communication modulates the tRNA-dependent pre-transfer editing of leucyl-tRNA synthetase (2013), Biochem. J., 449, 123-131.
[Duran 2012] Duran, R.V.; Hall, M.N. Leucyl-tRNA synthetase: double duty in amino acid sensing (2012), Cell Res., 22, 1207-1209.
[Han 2012] Han, J.M.; Jeong, S.J.; Park, M.C.; Kim, G.; Kwon, N.H.; Kim, H.K.; Ha, S.H.; Ryu, S.H.; Kim, S. Leucyl-tRNA synthetase is an intracellular leucine sensor for the mTORC1-signaling pathway (2012), Cell, 149, 410-424.
[Perli 2014a] Perli, E.; Giordano, C.; Pisano, A.; Montanari, A.; Campese, A.F.; Reyes, A.; Ghezzi, D.; Nasca, A.; Tuppen, H.A.; Orlandi, M.; Di Micco, P.; Poser, E.; Taylor, R.W.; Colotti, G.; Francisci, S.; Morea, V.; Frontali, L.; Zeviani, M.; dAmati, G. The isolated carboxy-terminal domain of human mitochondrial leucyl-tRNA synthetase rescues the pathological phenotype of mitochondrial tRNA mutations in human cells (2014), EMBO Mol. Med., 6, 169-182.
[Hu 2013] Hu, Q.H.; Huang, Q.; Wang, E.D. Crucial role of the C-terminal domain of Mycobacterium tuberculosis leucyl-tRNA synthetase in aminoacylation and editing (2013), Nucleic Acids Res., 41, 1859-1872.
[Yan 2013] Yan, W.; Tan, M.; Eriani, G.; Wang, E.D. Leucine-specific domain modulates the aminoacylation and proofreading functional cycle of bacterial leucyl-tRNA synthetase (2013), Nucleic Acids Res., 41, 4988-4998.
[Fang 2014] Fang, Z.P.; Wang, M.; Ruan, Z.R.; Tan, M.; Liu, R.J.; Zhou, M.; Zhou, X.L.; Wang, E.D. Coexistence of bacterial leucyl-tRNA synthetases with archaeal tRNA binding domains that distinguish tRNALeu in the archaeal mode (2014), Nucleic Acids Res., 42, 5109-5124.
[Li 2013] Li, L.; Palencia, A.; Lukk, T.; Li, Z.; Luthey-Schulten, Z.A.; Cusack, S.; Martinis, S.A.; Boniecki, M.T. Leucyl-tRNA synthetase editing domain functions as a molecular rheostat to control codon ambiguity in Mycoplasma pathogens (2013), Proc. Natl. Acad. Sci. USA, 110, 3817-3822.
[Choi 2017] Choi, H.; Son, J.B.; Kang, J.; Kwon, J.; Kim, J.H.; Jung, M.; Kim, S.K.; Kim, S.; Mun, J.Y. Leucine-induced localization of Leucyl-tRNA synthetase in lysosome membrane (2017), Biochem. Biophys. Res. Commun., 493, 1129-1135 .
[Yoon 2016] Yoon, M.S.; Son, K.; Arauz, E.; Han, J.M.; Kim, S.; Chen, J. Leucyl-tRNA synthetase activates Vps34 in amino acid-sensing mTORC1 signaling (2016), Cell Rep., 16, 1510-1517 .
[Kim 2016] Kim, C.; Jung, J.; Tung, T.T.; Park, S.B. beta-Turn mimetic-based stabilizers of protein-protein interactions for the study of the non-canonical roles of leucyl-tRNA synthetase (2016), Chem. Sci., 7, 2753-2761 .
[Perli 2014b] Perli, E.; Giordano, C.; Pisano, A.; Montanari, A.; Campese, A.F.; Reyes, A.; Ghezzi, D.; Nasca, A.; Tuppen, H.A.; Orlandi, M.; Di Micco, P.; Poser, E.; Taylor, R.W.; Colotti, G.; Francisci, S.; Morea, V.; Frontali, L.; Zeviani, M.; dAmati, G. The isolated carboxy-terminal domain of human mitochondrial leucyl-tRNA synthetase rescues the pathological phenotype of mitochondrial tRNA mutations in human cells (2014), EMBO Mol. Med., 6, 169-182 .
[Sato 2018] Sato, Y.; Sato, Y.; Suzuki, R.; Obeng, K.; Yoshizawa, F. Leucyl-tRNA synthetase is required for the myogenic differentiation of C2C12 myoblasts, but not for hypertrophy or metabolic alteration of myotubes (2018), Exp. Cell Res., 364, 184-190 .
[Giordano 2015] Giordano, C.; Morea, V.; Perli, E.; dAmati, G. The phenotypic expression of mitochondrial tRNA-mutations can be modulated by either mitochondrial leucyl-tRNA synthetase or the C-terminal domain thereof (2015), Front. Genet., 6, 113 .
[Wang 2014] Wang, L.; Lin, Y.; Bian, Y.; Liu, L.; Shao, L.; Lin, L.; Qu, B.; Zhao, F.; Gao, X.; Li, Q. Leucyl-tRNA synthetase regulates lactation and cell proliferation via mTOR signaling in dairy cow mammary epithelial cells (2014), Int. J. Mol. Sci., 15, 5952-5969 .
[Yan 2015] Yan, W.; Ye, Q.; Tan, M.; Chen, X.; Eriani, G.; Wang, E.D. Modulation of aminoacylation and editing properties of leucyl-tRNA synthetase by a conserved structural module (2015), J. Biol. Chem., 290, 12256-12267 .
[Gudzera 2016] Gudzera, O.I.; Golub, A.G.; Bdzhola, V.G.; Volynets, G.P.; Kovalenko, O.P.; Boyarshin, K.S.; Yaremchuk, A.D.; Protopopov, M.V.; Yarmoluk, S.M.; Tukalo, M.A. Identification of Mycobacterium tuberculosis leucyl-tRNA synthetase (LeuRS) inhibitors among the derivatives of 5-phenylamino-2H-[1,2,4]triazin-3-one (2016), J. Enzyme Inhib. Med. Chem., 31, 201-207 .
[Kumar 2015] Kumar, M.; Kumar, S.A.; Dimkovikj, A.; Baykal, L.N.; Banton, M.J.; Outlaw, M.M.; Polivka, K.E.; Hellmann-Whitaker, R.A. Zinc is the molecular switch that controls the catalytic cycle of bacterial leucyl-tRNA synthetase (2015), J. Inorg. Biochem., 142, 59-67 .
[Dulic 2018] Dulic, M.; Cvetesic, N.; Zivkovic, I.; Palencia, A.; Cusack, S.; Bertosa, B.; Gruic-Sovulj, I. Kinetic origin of substrate specificity in post-transfer editing by leucyl-tRNA synthetase (2018), J. Mol. Biol., 430, 1-16 .
[Huang 2014] Huang, Q.; Zhou, X.L.; Hu, Q.H.; Lei, H.Y.; Fang, Z.P.; Yao, P.; Wang, E.D. A bridge between the aminoacylation and editing domains of leucyl-tRNA synthetase is crucial for its synthetic activity (2014), RNA, 20, 1440-1450 .